Selenocysteinyl-tRNA(Sec) biosynthesis in Paracoccus denitrificans (strain Pd 1222)

Class: Aminoacyl-tRNA biosynthesis

Sub-pathway: L-seryl-tRNA(Sec) from L-serine and tRNA(Sec)
Step 1 of 1: Serine--tRNA ligase, gene serS (Pden_2429), UniProt A1B4S2, EC 6.1.1.11
  tRNA(Ser) + L-serine + ATP = L-seryl-tRNA(Ser) + AMP + diphosphate + H(+) [RHEA:12292]
  tRNA(Sec) + L-serine + ATP = L-seryl-tRNA(Sec) + AMP + diphosphate + H(+) [RHEA:42580]
  Location: Cytoplasm
  Evidence for the pathway: by sequence model

Sub-pathway: selenocysteinyl-tRNA(Sec) from L-seryl-tRNA(Sec) (bacterial route)
Step 1 of 1: L-seryl-tRNA(Sec) selenium transferase, gene selA (Pden_0301), UniProt A1AYS1, EC 2.9.1.1
  L-seryl-tRNA(Sec) + selenophosphate + H(+) = L-selenocysteinyl-tRNA(Sec) + phosphate [RHEA:22728]
  Cofactors: pyridoxal 5'-phosphate
  Location: Cytoplasm
  Function: Converts seryl-tRNA(Sec) to selenocysteinyl-tRNA(Sec) required for selenoprotein biosynthesis.
  Evidence for the pathway: by sequence model
